GLCCI1 (glucocorticoid induced transcript 1)
Signalling relations curated in SPIKE. Organism: Homo sapiens.

Upstream: MIR21 inhibits (-) GLCCI1. quantitative RT-PCR [Frankel 2008, PMID 17991735]
Upstream: MYC inhibits (-) GLCCI1 by transcription regulation. MYC putative target genes [Zeller 2006, PMID 17093053]